Regulon: puuR regulon
Species: Escherichia coli K-12 MG1655
Database: CoryneRegNet 7
Regulator gene: b1299, DNA-binding transcriptional repressor PuuR

Repressed targets (7):
Operon starting at b1297
  - puuP (b1296), putrescine:H(+) symporter PuuP: experimental (RegulonDB)
  - puuA (b1297), glutamate-putrescine ligase: site ATTGAAAAAATATTGAACAT and ATGGAAAATATAATGAACAA and GCGTAAAATATAATGACCAC and ATGGCGATAATTTAGTCCAC, experimental (RegulonDB)
Operon starting at b1298
  - puuR (b1299), DNA-binding transcriptional repressor PuuR: experimental (RegulonDB)
  - puuE (b1302), 4-aminobutyrate aminotransferase PuuE: experimental (RegulonDB)
  - puuD (b1298), gamma-glutamyl-gamma-aminobutyrate hydrolase: site ATGTTCAATATTTTTTCAAT and GTGGACTAAATTATCGCCAT and GTGGTCATTATATTTTACGC and TTGTTCATTATATTTTCCAT, experimental (RegulonDB)
  - puuB (b1301), gamma-glutamylputrescine oxidase: experimental (RegulonDB)
  - puuC (b1300), gamma-glutamyl-gamma-aminobutyraldehyde dehydrogenase: experimental (RegulonDB)
